A human signalling or metabolic network element (an asterisk marks a variant)

[Definition]
F7 -- Protease -> F7a -> (F7a+F3)

[Steps]
1) F7 is converted or moved to F7a (Coagulation factor VIIa) by Protease (Coagulation factor IXa, Coagulation factor Xa, Coagulation factor XIIa, Thrombin, Plasmin).
2) F7a leads to (F7a+F3) (Coagulation factor VIIa+F3).

[Metabolites]
* Coagulation factor IXa (C03259)
* Coagulation factor Xa (C01065)
* Coagulation factor XIIa (C03379)
* Thrombin (C00752)
* Plasmin (C00471)
* Coagulation factor VIIa (C03378)

[Genes]
* F7; coagulation factor VII (GeneID 2155)
* F3; coagulation factor III, tissue factor (GeneID 2152)

The network described above: Extrinsic pathway of coagulation cascade, F7 activation
KEGG network element N01503, Homo sapiens
Type: Reference

[Network maps]
* Coagulation cascade (nt06514)

[Pathways]
* Complement and coagulation cascades (hsa04610)

[References]
* Smith SA et al. How it all starts: Initiation of the clotting cascade. Crit Rev Biochem Mol Biol 50:326-36 (2015) doi:10.3109/10409238.2015.1050550
